Prenylflavonoid Biosynthesis

ModelSEED biochemistry holds 12 reactions in this class.

Broader classes: Flavonoid Biosynthesis; Phenylpropanoid Derivative Biosynthesis; Secondary Metabolite Biosynthesis

Pathways whose reactions all fall in this class (2):
- sophoraflavanone G biosynthesis (6 reactions)
- xanthohumol biosynthesis (6 reactions)